Barium
Cavia porcellus, Comparative Toxicogenomics Database, MeSH D001464

Interactions in context:
- CACNA1C protein affects the transport of Barium (PMID 11724757)
- Zeneca ZD 6169 inhibits the reaction [CACNA1C protein affects the transport of Barium] (PMID 11724757)
- Barium inhibits the reaction [KCNJ12 protein results in increased transport of Potassium] (PMID 11283229)
- Barium inhibits the reaction [KCNJ2 protein results in increased transport of Potassium] (PMID 11283229)
- Barium inhibits the reaction [KCNJ4 protein results in increased transport of Potassium] (PMID 11283229)
